Signed pathway graph from Reactome. Organism: Homo sapiens.

ATP activates or gives rise to (+) PIP3; PIP3:PDK1:AKT; ADP
PIP2 activates or gives rise to (+) PIP3; ADP
PIP3:PDK1:AKT is a complex of PIP3, PDPK1, AKT1
PIP3:PDK1:AKT activates or gives rise to (+) PIP3:PDK1:AKT; ADP
Akt:pCot is a complex of PIP3:PDK1:AKT, ATP, MAP3K8
Akt:pCot:pNIK is a complex of ATP, UniProt:Q99558 MAP3K14, Akt:pCot
GDP is released or formed from ATP, UniProt:Q99558 MAP3K14, Akt:pCot
THEM4 inhibits (-) ADP
TORC2 complex activates or gives rise to (+) ADP
TRIB3 inhibits (-) ADP
CD28:PI3K is a complex of PI3K alpha, phospho CD28:B7-1/B7-2
CD28:PI3K activates or gives rise to (+) ADP
ADP is released or formed from PIP3:PDK1:AKT, ATP, MAP3K8

Genes (8): AKT1, CD28, MAP3K14, MAP3K8, PDK1, PDPK1, THEM4, TRIB3

Pathway: CD28 dependent PI3K/Akt signaling